A drug

Properties
* Formula: C27H36F2O5
* Exact mass: 478.2531
* Mol weight: 478.57

Efficacy
* Anti-inflammatory, Glucocorticoid receptor agonist

Targets
* NR3C1 (GR)

Pathways of the targets
* Neuroactive ligand-receptor interaction (hsa04080)

Class
* Anti-inflammatory
* DG01955  Corticosteroid
* DG02068  Glucocorticoid

The drug described above: Diflucortolone pivalate (USAN)
KEGG drug D03813

Classification
* Anatomical Therapeutic Chemical (ATC) classification > D DERMATOLOGICALS > D07 CORTICOSTEROIDS, DERMATOLOGICAL PREPARATIONS > D07A CORTICOSTEROIDS, PLAIN > D07AC Corticosteroids, potent (group III) > D07AC06 Diflucortolone
* Anatomical Therapeutic Chemical (ATC) classification > D DERMATOLOGICALS > D07 CORTICOSTEROIDS, DERMATOLOGICAL PREPARATIONS > D07X CORTICOSTEROIDS, OTHER COMBINATIONS > D07XC Corticosteroids, potent, other combinations > D07XC04 Diflucortolone
* Drug groups > Anti-inflammatory > DG01955  Corticosteroid > DG02068  Glucocorticoid > DG00417  Diflucortolone
* Target-based classification of drugs > Nuclear receptors > Estrogen like receptors > 3-Ketosteroid receptor > NR3C1 (GR)

Comment
* ATC code: D07AC06 D07XC04
* Chemical structure group: DG00417
* Product (DG00417): D01764<JP>

Cross-references
* CAS: 15845-96-2
* PubChem: 17397901
* LigandBox: D03813
* NIKKAJI: J9.016F
